Cell–cell communication by extracellular vesicles in multiple myeloma
Extracellular vesicle-mediated cell–cell communication in haematological neoplasms. Junko H. Ohyashiki, et al. Philos Trans R Soc Lond B Biol Sci. 2018 Jan 5;373(1737):20160484. PMC5717438, F3

Cell–cell communication by extracellular vesicles in multiple myeloma. Massive proliferation of abnormal plasma cells is shown in the centre. The centre of the mass has pale blue plasma cells, indicating the hypoxic state. In addition to conventional signalling pathways, such as direct cell adhesion and soluble factors, either extracellular vesicles (EVs) derived from multiple myeloma (MM) cells (MM-EVs; small green circles) or EVs derived from bone marrow mesenchymal stromal cells (BM-MSC-EVs; small orange circles) modify the behaviour of recipient cells as follows. MM-EVs modulate BM-MSCs and induce a favourable microenvironment for MM cells. Conversely, BM-MSC-EVs also induce MM cell growth, survival and drug resistance (bottom right). MM-EVs induce angiogenesis. In a long-lasting hypoxic state, EV-miR-135b acts as a mediator of angiogenesis through the FIH-1/hypoxia-inducible factor-1 signalling pathway (bottom left). BM-MSC-EVs interact with myeloid-derived suppressor cells (MDSCs), and MM-EVs modulate immune cells, such as natural killer (NK) cells, resulting in immunosuppression (top right). MM-EVs activate osteoclasts which may be linked to osteolysis in MM (top left).

Candidate Homo sapiens genes, from OCR of the figure and alias matching: HIF1AN, IL6, CXCL12, VEGFC, TGFB3, VEGFA, TNFSF11, VEGFB, PGF, TNF, TGFB1, VEGFD, TGFB2
